Organism: Homo sapiens
Source: CollecTRI2
Regulator class: DNA-binding transcription factor
Content: signed links from curated resources and from text mining of abstracts (ExTRI2); counts in brackets are statements of an increase or a decrease

Activated targets (2):
- FOXD3 (forkhead box D3): ExTRI2; PMID 19088088
- AVPR2 (arginine vasopressin receptor 2): ExTRI2; PMID 15769945

Repressed targets (1):
- PAX2 (paired box 2): ExTRI2; PMID 33591268

Targets with no sign in the literature, given a positive sign by the database's default rules (1):
- NEUROG1 (neurogenin 1): GEREDB; PMID 15731351

Regulator: OLIG3 (oligodendrocyte transcription factor 3)
